Relations of Homo sapiens PCK2 in Comparative Toxicogenomics Database, through Pathway Commons
Pathway Commons computed the links between genes from records about chemicals. Many just mean that two genes share a chemical or a treatment in the cited papers.

PCK2 has its expression controlled by IGF1R [PMID 29330302]; INSR [PMID 29330302]; TGFB1 [PMID 30165855].
PCK2 has its state changed by AQP7 [PMID 11972053, 32406909]; AQP9 [PMID 11972053, 19341753, 32406909]; AS3MT [PMID 28537708, 32406909]; CTSL [PMID 23968587, 32406909]; GSTO1 [PMID 16930657, 32406909]; PNP [PMID 12928150, 19248796, 32406909]; SLCO1B1 [PMID 16479312, 32406909].
PCK2 is affected by (+)-catechin [PMID 24262486]; 1-nitropyrene [PMID 19041380]; 17beta-estradiol [PMID 15757668, 30165855]; 2,2',4,4'-Tetrabromodiphenyl ether [PMID 19095052]; 2,3,7,8-tetrachlorodibenzodioxine [PMID 20106945, 21632981, 26159488, 29704546, 31520823]; 4,4'-sulfonyldiphenol [PMID 31945527]; 5-aza-2'-deoxycytidine [PMID 23300844]; Arsenic Trioxide [PMID 19364129]; Bisphenol B [PMID 34186270]; CH-223191 [PMID 29704546]; Copper [PMID 20971185, 24690739, 30911355]; Dasatinib [PMID 20579391]; Enterolactone [PMID 19167446]; Glucose [PMID 24262486]; L-ascorbic acid [PMID 19197388]; N(alpha)-methyl-L-tryptophan [PMID 31054353]; N-methyl-4-phenylpyridinium [PMID 24810058, 28801915]; N-nitrosodiethylamine [PMID 21527772]; O-methyleugenol [PMID 32234424]; Rosiglitazone [PMID 25572481]; S-(1,2-dichlorovinyl)-L-cysteine [PMID 33725128]; Silver [PMID 22727896, 24974767]; T-2 toxin [PMID 31863870]; aflatoxin B1 [PMID 19770486, 20106945, 21632981, 22100608, 27153756]; all-trans-retinoic acid [PMID 15894607].
PCK2 is affected by arsenite(3-) [PMID 32406909]; atrazine [PMID 22378314, 27114639, 31315571]; avobenzone [PMID 31016361]; benzo[a]pyrene [PMID 17690111, 19770486, 20106945, 21632981, 27901495, 32234424 and 1 more]; benzo[b]fluoranthene [PMID 17690111]; bis(2-ethylhexyl) phthalate [PMID 37536456]; bisphenol A [PMID 25181051, 25270620, 29275510, 30816183, 30903817, 31121516 and 5 more]; bisphenol F [PMID 34186270]; bosentan [PMID 29761207]; butan-1-ol [PMID 29432896]; caffeine [PMID 35688186]; cannabidiol [PMID 30096889]; carbamazepine [PMID 25979313]; chelator [PMID 30911355]; cisplatin [PMID 23300844, 27392435, 27594783]; clozapine [PMID 34122009]; copper(II) sulfate [PMID 19549813]; coumestrol [PMID 19167446]; cyclosporin A [PMID 20106945, 21632981, 22147139, 25562108, 27989131]; deoxynivalenol [PMID 31863870, 35307453]; dibutyl phthalate [PMID 28973377]; disodium selenite [PMID 24383545]; disulfiram [PMID 24690739]; doxorubicin [PMID 37062353]; endosulfan [PMID 26159488, 31520823].
PCK2 is affected by enniatin [PMID 36016515]; ethanol [PMID 23378141, 29432896]; fenofibrate [PMID 16569247, 24752549]; folic acid [PMID 23378141]; formaldehyde [PMID 27664576]; gallic acid [PMID 34408198]; genistein [PMID 15757668, 26865667]; hydroquinone [PMID 31256213]; ivermectin [PMID 32959892]; lamivudine [PMID 15784690]; linalool [PMID 24752549]; mono(2-ethylhexyl) phthalate [PMID 31228551, 36695872]; ochratoxin A [PMID 19287073]; oxaliplatin [PMID 17762391, 25729387]; paracetamol [PMID 17562736, 25704631]; perfluorobutanesulfonic acid [PMID 35337807]; perfluorodecanoic acid [PMID 35337807]; perfluorododecanoic acid [PMID 35337807]; perfluoroheptanoic acid [PMID 35337807]; perfluorohexanesulfonic acid [PMID 35337807]; perfluorohexanoic acid [PMID 35337807]; perfluorononanoic acid [PMID 32588087]; perfluorooctane-1-sulfonic acid [PMID 21723365]; perfluorooctanesulfonamide [PMID 35337807]; perfluorooctanoic acid [PMID 21723365, 37236338].
PCK2 is affected by perfluoropentanoic acid [PMID 35337807]; perfluoroundecanoic acid [PMID 35337807]; progesterone [PMID 21795739]; prothioconazole [PMID 35048155]; selenomethionine [PMID 17222674]; silicon dioxide [PMID 23806026]; sodium arsenite [PMID 24866292, 28595984, 29301061, 29361514]; sodium dodecyl sulfate [PMID 31734321]; sulfluramid [PMID 35337807]; sulforaphane [PMID 31838189]; sulindac [PMID 11906190]; sunitinib [PMID 31533062]; temozolomide [PMID 31758290]; thapsigargin [PMID 21694771, 22378314]; tris(2-butoxyethyl) phosphate [PMID 29024780]; troglitazone [PMID 20846491, 25572481]; tuberostemonine [PMID 37236577]; tunicamycin [PMID 22378314, 29453283]; urethane [PMID 28818685]; valproic acid [PMID 25979313]; zidovudine [PMID 15784690].
PCK2 is in a complex with G3BP1.